(GalNAc)2 (Glc)4 (GlcNAc)1 (Kdo)1 (Lgro-manHep)4 (P)8
KEGG glycan G11854

[Properties]
* Mass: 2904.9
* Composition: (GalNAc)2 (Glc)4 (GlcNAc)1 (Kdo)1 (Lgro-manHep)4 (P)8
